# non-specific polyamine oxidase
EC 1.5.3.17
Class: Oxidoreductases > Acting on the CH-NH group of donors > With oxygen as acceptor
Systematic name: polyamine:oxygen oxidoreductase (3-aminopropanal or 3-acetamidopropanal-forming)
Also called: polyamine oxidase (ambiguous); Fms1; AtPAO3

[Reaction]
* (1) spermine + O2 + H2O = spermidine + 3-aminopropanal + H2O2
* (2) spermidine + O2 + H2O = putrescine + 3-aminopropanal + H2O2
* (3) N1-acetylspermine + O2 + H2O = spermidine + 3-acetamidopropanal + H2O2
* (4) N1-acetylspermidine + O2 + H2O = putrescine + 3-acetamidopropanal + H2O2

[Reactions in KEGG]
* N1-Acetylspermidine + Oxygen + H2O <=> Putrescine + 3-Acetamidopropanal + Hydrogen peroxide (R09074)
* N1-Acetylspermine + Oxygen + H2O <=> Spermidine + 3-Acetamidopropanal + Hydrogen peroxide (R03899)
* Spermine + Oxygen + H2O <=> Spermidine + 3-Aminopropanal + Hydrogen peroxide (R09076)
* Spermidine + Oxygen + H2O <=> Putrescine + 3-Aminopropanal + Hydrogen peroxide (R09077)

[Substrates]
* spermine; O2; H2O; spermidine; N1-acetylspermine; N1-acetylspermidine

[Products]
* spermidine; 3-aminopropanal; H2O2; putrescine; 3-acetamidopropanal

[Pathways]
* Arginine and proline metabolism (map00330)
* beta-Alanine metabolism (map00410)
* Pantothenate and CoA biosynthesis (map00770)
* Metabolic pathways (map01100)

[Comment]
* A flavoprotein (FAD). The non-specific polyamine oxidases may differ from each other considerably. The enzyme from Saccharomyces cerevisiae shows a rather broad specificity and also oxidizes N8-acetylspermidine [3]. The enzyme from Ascaris suum shows high activity with spermine and spermidine, but also oxidizes norspermine [2]. The enzyme from Arabidopsis thaliana shows high activity with spermidine, but also oxidizes other polyamines [1]. The specific polyamine oxidases are classified as EC 1.5.3.13 (N1-acetylpolyamine oxidase), EC 1.5.3.14 (polyamine oxidase (propane-1,3-diamine-forming)), EC 1.5.3.15 (N8-acetylspermidine oxidase (propane-1,3-diamine-forming)) and EC 1.5.3.16 (spermine oxidase).

[Orthologs]
* polyamine oxidase (FMS1, K13367): budding yeast FMS1
* polyamine oxidase (PAO4, PAO3, K17839): Arabidopsis PAO4, PAO2, PAO3

[History]
* EC 1.5.3.17 created 2009

[References]
* Moschou PN et al. Bridging the gap between plant and mammalian polyamine catabolism: a novel peroxisomal polyamine oxidase responsible for a full back-conversion pathway in Arabidopsis. Plant Physiol 147:1845-57 (2008) PMID:18583528
* Muller S and Walter RD. Purification and characterization of polyamine oxidase from Ascaris suum. Biochem J 283 ( Pt 1):75-80 (1992) PMID:1567380
* Landry J and Sternglanz R. Yeast Fms1 is a FAD-utilizing polyamine oxidase. Biochem Biophys Res Commun 303:771-6 (2003) PMID:12670477
